Iigp1 (MGI:MGI:1926259)
Organism: Mus musculus
Type: Gene Ontology causal activity model

Annotated activities:
- Iigp1 has GDP binding [direct assay: PMID 12732635]
- Iigp1 has GTP binding [direct assay: PMID 12732635]
- Iigp1 has GTPase activity [sequence similarity: PMID 9862701]
- Iigp1 has identical protein binding [direct assay: PMID 12732635]
- Iigp1 acts causally upstream of or within cellular response to interferon-beta [direct assay: PMID 19158679]
- Iigp1 acts causally upstream of or within cytokine-mediated signaling pathway [author statement supported by traceable reference: PMID 9862701]
- Iigp1 acts causally upstream of or within response to bacterium [expression pattern: PMID 23012479]